LL-diaminopimelate aminotransferase
Rhea reaction RHEA:23988

Enzyme classification: EC 2.6.1.83, LL-diaminopimelate aminotransferase
Equation: (2S,6S)-2,6-diaminopimelate + 2-oxoglutarate = (S)-2,3,4,5-tetrahydrodipicolinate + L-glutamate + H2O + H(+)
Left side:
- (2S,6S)-2,6-diaminopimelate [(2S,6S)-2,6-diaminopimelic acid dizwitterion]: CHEBI:57609; formula C7H14N2O4, charge 0; SMILES [NH3+][C@@H](CCC[C@H]([NH3+])C(=O)[O-])C(=O)[O-]
- 2-oxoglutarate [2-oxoglutarate(2−)]: CHEBI:16810; formula C5H4O5, charge -2; SMILES O=C([O-])CCC(=O)C(=O)[O-]
Right side:
- (S)-2,3,4,5-tetrahydrodipicolinate [(S)-2,3,4,5-tetrahydrodipicolinate(2−)]: CHEBI:16845; formula C7H7NO4, charge -2; SMILES O=C([O-])C1=N[C@H](C(=O)[O-])CCC1
- L-glutamate [L-glutamate(1−)]: CHEBI:29985; formula C5H8NO4, charge -1; SMILES [NH3+][C@@H](CCC(=O)[O-])C(=O)[O-]
- H2O [water]: CHEBI:15377; formula H2O, charge 0; SMILES O
- H(+) [hydron]: CHEBI:15378; formula H, charge 1; SMILES [H+]
Reaction SMILES (left to right): [NH3+][C@@H](CCC[C@H]([NH3+])C(=O)[O-])C(=O)[O-].O=C([O-])CCC(=O)C(=O)[O-]>>O=C([O-])C1=N[C@H](C(=O)[O-])CCC1.[NH3+][C@@H](CCC(=O)[O-])C(=O)[O-].[H]O[H].[H+]
Status: approved, chemically balanced.
Gene Ontology function: GO:0010285 L,L-diaminopimelate:2-oxoglutarate transaminase activity
Cross-references: KEGG R07613; MetaCyc RXN-7737

Enzymes curated in Swiss-Prot (102 proteins, 100 organisms):
- Arabidopsis thaliana (Mouse-ear cress): DAP, LL-diaminopimelate aminotransferase, chloroplastic (Q93ZN9; experimental; PMID:16361515, PMID:17583737)
- Chlamydia trachomatis serovar D (strain ATCC VR-885 / DSM 19411 / UW-3/Cx): dapL, LL-diaminopimelate aminotransferase (O84395; experimental; PMID:17093042)
- Desulfitobacterium hafniense (strain DSM 10664 / DCB-2): dapL, LL-diaminopimelate aminotransferase (Q18T09; experimental; PMID:18310350)
- Leptospira interrogans serogroup Icterohaemorrhagiae serovar copenhageni (strain Fiocruz L1-130): dapL, LL-diaminopimelate aminotransferase (Q72NJ3; experimental; PMID:18310350)
- Methanocaldococcus jannaschii (strain ATCC 43067 / DSM 2661 / JAL-1 / JCM 10045 / NBRC 100440) (Methanococcus jannaschii): dapL, LL-diaminopimelate aminotransferase (Q58786; experimental; PMID:20418392)
- Methanothermobacter thermautotrophicus (strain ATCC 29096 / DSM 1053 / JCM 10044 / NBRC 100330 / Delta H) (Methanobacterium thermoautotrophicum): dapL, LL-diaminopimelate aminotransferase (O26158; experimental; PMID:18310350, PMID:18371309)
- Moorella thermoacetica (strain ATCC 39073 / JCM 9320): dapL, LL-diaminopimelate aminotransferase (Q2RK33; experimental; PMID:18310350)
- Protochlamydia amoebophila (strain UWE25): dapL, LL-diaminopimelate aminotransferase (Q6MDE0; experimental; PMID:17093042)
- Synechocystis sp. (strain ATCC 27184 / PCC 6803 / Kazusa): dapL, LL-diaminopimelate aminotransferase (Q55828; experimental; PMID:16361515)
- Acaryochloris marina (strain MBIC 11017): dapL, LL-diaminopimelate aminotransferase (B0CDH5; by sequence model)
- Acetivibrio thermocellus (strain ATCC 27405 / DSM 1237 / JCM 9322 / NBRC 103400 / NCIMB 10682 / NRRL B-4536 / VPI 7372) (Clostridium thermocellum): dapL, LL-diaminopimelate aminotransferase (A3DK17; by sequence model)
- Agathobacter rectalis (strain ATCC 33656 / DSM 3377 / JCM 17463 / KCTC 5835 / VPI 0990) (Eubacterium rectale): dapL, LL-diaminopimelate aminotransferase (C4ZG66; by sequence model)
- Aquifex aeolicus (strain VF5): dapL, LL-diaminopimelate aminotransferase (O66630; by sequence model)
- Azobacteroides pseudotrichonymphae genomovar. CFP2: dapL, LL-diaminopimelate aminotransferase (B6YRL2; by sequence model)
- Bacteroides fragilis (strain ATCC 25285 / DSM 2151 / CCUG 4856 / JCM 11019 / LMG 10263 / NCTC 9343 / Onslow / VPI 2553 / EN-2): dapL, LL-diaminopimelate aminotransferase (Q5LC03; by sequence model)
- Bacteroides fragilis (strain YCH46): dapL, LL-diaminopimelate aminotransferase (Q64SY6; by sequence model)
- Bacteroides thetaiotaomicron (strain ATCC 29148 / DSM 2079 / JCM 5827 / CCUG 10774 / NCTC 10582 / VPI-5482 / E50): dapL, LL-diaminopimelate aminotransferase (Q8AAB8; by sequence model)
- Carboxydothermus hydrogenoformans (strain ATCC BAA-161 / DSM 6008 / Z-2901): dapL, LL-diaminopimelate aminotransferase (Q3AC10; by sequence model)
- Chlamydia abortus (strain DSM 27085 / S26/3) (Chlamydophila abortus): dapL, LL-diaminopimelate aminotransferase (Q5L6M0; by sequence model)
- Chlamydia caviae (strain ATCC VR-813 / DSM 19441 / 03DC25 / GPIC) (Chlamydophila caviae): dapL, LL-diaminopimelate aminotransferase (Q824A4; by sequence model)
- Chlamydia felis (strain Fe/C-56) (Chlamydophila felis): dapL, LL-diaminopimelate aminotransferase (Q253K9; by sequence model)
- Chlamydia muridarum (strain MoPn / Nigg): dapL, LL-diaminopimelate aminotransferase (Q9PK04; by sequence model)
- Chlamydia pneumoniae (Chlamydophila pneumoniae): dapL, LL-diaminopimelate aminotransferase (Q9Z856; by sequence model)
- Chlamydia trachomatis serovar A (strain ATCC VR-571B / DSM 19440 / HAR-13): dapL, LL-diaminopimelate aminotransferase (Q3KLW3; by sequence model)
- Chlamydia trachomatis serovar L2 (strain ATCC VR-902B / DSM 19102 / 434/Bu): dapL, LL-diaminopimelate aminotransferase (B0B7W0; by sequence model)
- Chlamydia trachomatis serovar L2b (strain UCH-1/proctitis): dapL, LL-diaminopimelate aminotransferase (B0BC25; by sequence model)
- Citrifermentans bemidjiense (strain ATCC BAA-1014 / DSM 16622 / JCM 12645 / Bem) (Geobacter bemidjiensis): dapL, LL-diaminopimelate aminotransferase (B5EGX2; by sequence model)
- Crocosphaera subtropica (strain ATCC 51142 / BH68) (Cyanothece sp. (strain ATCC 51142)): dapL, LL-diaminopimelate aminotransferase (B1WSG7; by sequence model)
- Cyanothece sp. (strain PCC 7425 / ATCC 29141): dapL, LL-diaminopimelate aminotransferase (B8HJY4; by sequence model)
- Dehalococcoides mccartyi (strain ATCC BAA-2100 / JCM 16839 / KCTC 5957 / BAV1): dapL, LL-diaminopimelate aminotransferase (A5FRC5; by sequence model)
- Dehalococcoides mccartyi (strain ATCC BAA-2266 / KCTC 15142 / 195) (Dehalococcoides ethenogenes (strain 195)): dapL, LL-diaminopimelate aminotransferase (Q3Z8H5; by sequence model)
- Dehalococcoides mccartyi (strain CBDB1): dapL, LL-diaminopimelate aminotransferase (Q3ZXC8; by sequence model)
- Desulfitobacterium hafniense (strain Y51): dapL, LL-diaminopimelate aminotransferase (Q24S01; by sequence model)
- Desulforapulum autotrophicum (strain ATCC 43914 / DSM 3382 / VKM B-1955 / HRM2) (Desulfobacterium autotrophicum): dapL, LL-diaminopimelate aminotransferase (C0QFJ4; by sequence model)
- Desulforudis audaxviator (strain MP104C): dapL, LL-diaminopimelate aminotransferase (B1I544; by sequence model)
- Desulfosudis oleivorans (strain DSM 6200 / JCM 39069 / Hxd3) (Desulfococcus oleovorans): dapL, LL-diaminopimelate aminotransferase (A8ZXV5; by sequence model)
- Desulfotalea psychrophila (strain LSv54 / DSM 12343): dapL, LL-diaminopimelate aminotransferase (Q6AL81; by sequence model)
- Desulfovibrio desulfuricans (strain ATCC 27774 / DSM 6949 / MB): dapL, LL-diaminopimelate aminotransferase (B8IZX8; by sequence model)
- Geobacter metallireducens (strain ATCC 53774 / DSM 7210 / GS-15): dapL, LL-diaminopimelate aminotransferase (Q39Z65; by sequence model)
- Geobacter sp. (strain M21): dapL, LL-diaminopimelate aminotransferase (C6E9Q7; by sequence model)
- Geobacter sulfurreducens (strain ATCC 51573 / DSM 12127 / PCA): dapL, LL-diaminopimelate aminotransferase (Q74GT3; by sequence model)
- Geotalea daltonii (strain DSM 22248 / JCM 15807 / FRC-32) (Geobacter daltonii): dapL, LL-diaminopimelate aminotransferase (B9M384; by sequence model)
- Geotalea uraniireducens (strain Rf4) (Geobacter uraniireducens): dapL, LL-diaminopimelate aminotransferase (A5GD93; by sequence model)
- Gloeobacter violaceus (strain ATCC 29082 / PCC 7421): dapL, LL-diaminopimelate aminotransferase (Q7NDX4; by sequence model)
- Gloeothece citriformis (strain PCC 7424) (Cyanothece sp. (strain PCC 7424)): dapL, LL-diaminopimelate aminotransferase (B7KL61; by sequence model)
- Halothermothrix orenii (strain H 168 / OCM 544 / DSM 9562): dapL, LL-diaminopimelate aminotransferase (B8CX89; by sequence model)
- Heliobacterium modesticaldum (strain ATCC 51547 / Ice1): dapL, LL-diaminopimelate aminotransferase (B0TA38; by sequence model)
- Lachnoclostridium phytofermentans (strain ATCC 700394 / DSM 18823 / ISDg) (Clostridium phytofermentans): dapL, LL-diaminopimelate aminotransferase (A9KJ19; by sequence model)
- Lachnospira eligens (strain ATCC 27750 / DSM 3376 / VPI C15-48 / C15-B4) (Eubacterium eligens): dapL, LL-diaminopimelate aminotransferase (C4Z4Y1; by sequence model)
- Lawsonia intracellularis (strain PHE/MN1-00): dapL, LL-diaminopimelate aminotransferase (Q1MR87; by sequence model)
- Leptospira biflexa serovar Patoc (strain Patoc 1 / ATCC 23582 / Paris): dapL, LL-diaminopimelate aminotransferase (B0SMK7; by sequence model)
- Leptospira biflexa serovar Patoc (strain Patoc 1 / Ames): dapL, LL-diaminopimelate aminotransferase (B0SEH8; by sequence model)
- Leptospira borgpetersenii serovar Hardjo-bovis (strain JB197): dapL, LL-diaminopimelate aminotransferase (Q04UL5; by sequence model)
- Leptospira borgpetersenii serovar Hardjo-bovis (strain L550): dapL, LL-diaminopimelate aminotransferase (Q04YV8; by sequence model)
- Leptospira interrogans serogroup Icterohaemorrhagiae serovar Lai (strain 56601): dapL, LL-diaminopimelate aminotransferase (Q8F814; by sequence model)
- Maridesulfovibrio salexigens (strain ATCC 14822 / DSM 2638 / NCIMB 8403 / VKM B-1763) (Desulfovibrio salexigens): dapL, LL-diaminopimelate aminotransferase (C6BUK3; by sequence model)
- Methanobrevibacter smithii (strain ATCC 35061 / DSM 861 / OCM 144 / PS): dapL, LL-diaminopimelate aminotransferase (A5UN82; by sequence model)
- Methanococcus maripaludis (strain DSM 14266 / JCM 13030 / NBRC 101832 / S2 / LL): dapL, LL-diaminopimelate aminotransferase (Q6LX26; by similarity)
- Methanosphaera stadtmanae (strain ATCC 43021 / DSM 3091 / JCM 11832 / MCB-3): dapL, LL-diaminopimelate aminotransferase (Q2NFU1; by sequence model)
- Microcystis aeruginosa (strain NIES-843 / IAM M-2473): dapL, LL-diaminopimelate aminotransferase (B0JUM0; by sequence model)
- Natranaerobius thermophilus (strain ATCC BAA-1301 / DSM 18059 / JW/NM-WN-LF): dapL, LL-diaminopimelate aminotransferase (B2A250; by sequence model)
- Nitratidesulfovibrio vulgaris (strain ATCC 29579 / DSM 644 / CCUG 34227 / NCIMB 8303 / VKM B-1760 / Hildenborough) (Desulfovibrio vulgaris): dapL, LL-diaminopimelate aminotransferase (Q72BI1; by sequence model)
- Nitratidesulfovibrio vulgaris (strain DP4) (Desulfovibrio vulgaris): dapL, LL-diaminopimelate aminotransferase (A1VDD3; by sequence model)
- Nitratidesulfovibrio vulgaris (strain DSM 19637 / Miyazaki F) (Desulfovibrio vulgaris): dapL, LL-diaminopimelate aminotransferase (B8DJJ6; by sequence model)
- Nostoc punctiforme (strain ATCC 29133 / PCC 73102): dapL, LL-diaminopimelate aminotransferase (B2J2U3; by sequence model)
- Nostoc sp. (strain PCC 7120 / SAG 25.82 / UTEX 2576): dapL1, LL-diaminopimelate aminotransferase 1 (Q8YM38; by sequence model); dapL2, LL-diaminopimelate aminotransferase 2 (Q8YP73; by sequence model)
- Oleidesulfovibrio alaskensis (strain ATCC BAA-1058 / DSM 17464 / G20) (Desulfovibrio alaskensis): dapL, LL-diaminopimelate aminotransferase (Q30ZX9; by sequence model)
- Oryza sativa subsp. japonica (Rice): AGD2, Probable LL-diaminopimelate aminotransferase, chloroplastic (Q10MQ2)
- Parabacteroides distasonis (strain ATCC 8503 / DSM 20701 / CIP 104284 / JCM 5825 / NCTC 11152): dapL, LL-diaminopimelate aminotransferase (A6L8U2; by sequence model)
- Parasynechococcus marenigrum (strain WH8102): dapL, LL-diaminopimelate aminotransferase (Q7U4C3; by sequence model)
- Pelobacter propionicus (strain DSM 2379 / NBRC 103807 / OttBd1): dapL, LL-diaminopimelate aminotransferase (A1ATI6; by sequence model)
- Phocaeicola vulgatus (strain ATCC 8482 / DSM 1447 / JCM 5826 / CCUG 4940 / NBRC 14291 / NCTC 11154) (Bacteroides vulgatus): dapL, LL-diaminopimelate aminotransferase (A6L7E4; by sequence model)
- Picosynechococcus sp. (strain ATCC 27264 / PCC 7002 / PR-6) (Agmenellum quadruplicatum): dapL, LL-diaminopimelate aminotransferase (B1XKF6; by sequence model)
- Prochlorococcus marinus (strain AS9601): dapL, LL-diaminopimelate aminotransferase (A2BT75; by sequence model)
- Prochlorococcus marinus (strain MIT 9211): dapL, LL-diaminopimelate aminotransferase (A9BCJ1; by sequence model)
- Prochlorococcus marinus (strain MIT 9301): dapL, LL-diaminopimelate aminotransferase (A3PEY9; by sequence model)
- Prochlorococcus marinus (strain MIT 9303): dapL, LL-diaminopimelate aminotransferase (A2CC97; by sequence model)
- Prochlorococcus marinus (strain MIT 9312): dapL, LL-diaminopimelate aminotransferase (Q318P3; by sequence model)
- Prochlorococcus marinus (strain MIT 9313): dapL, LL-diaminopimelate aminotransferase (Q7V4Z3; by sequence model)
- Prochlorococcus marinus (strain MIT 9515): dapL, LL-diaminopimelate aminotransferase (A2BYM6; by sequence model)
- Prochlorococcus marinus (strain NATL1A): dapL, LL-diaminopimelate aminotransferase (A2C4T7; by sequence model)
- Prochlorococcus marinus (strain NATL2A): dapL, LL-diaminopimelate aminotransferase (Q46IX2; by sequence model)
- Prochlorococcus marinus (strain SARG / CCMP1375 / SS120): dapL, LL-diaminopimelate aminotransferase (Q7VA14; by sequence model)
- Prochlorococcus marinus subsp. pastoris (strain CCMP1986 / NIES-2087 / MED4): dapL, LL-diaminopimelate aminotransferase (Q7UZZ3; by sequence model)
- Rippkaea orientalis (strain PCC 8801 / RF-1) (Cyanothece sp. (strain PCC 8801)): dapL, LL-diaminopimelate aminotransferase (B7JVL5; by sequence model)
- Synechococcus elongatus (strain ATCC 33912 / PCC 7942 / FACHB-805) (Anacystis nidulans R2): dapL, LL-diaminopimelate aminotransferase (Q31PY6; by sequence model)
- Synechococcus sp. (strain ATCC 27144 / PCC 6301 / SAUG 1402/1) (Anacystis nidulans): dapL, LL-diaminopimelate aminotransferase (Q5N492; by sequence model)
- Synechococcus sp. (strain CC9311): dapL, LL-diaminopimelate aminotransferase (Q0ID68; by sequence model)
- Synechococcus sp. (strain CC9605): dapL, LL-diaminopimelate aminotransferase (Q3AMU5; by sequence model)
- Synechococcus sp. (strain CC9902): dapL, LL-diaminopimelate aminotransferase (Q3AW44; by sequence model)
- Synechococcus sp. (strain JA-2-3B'a(2-13)) (Cyanobacteria bacterium Yellowstone B-Prime): dapL, LL-diaminopimelate aminotransferase (Q2JLL9; by sequence model)
- Synechococcus sp. (strain JA-3-3Ab) (Cyanobacteria bacterium Yellowstone A-Prime): dapL, LL-diaminopimelate aminotransferase (Q2JS04; by sequence model)
- Synechococcus sp. (strain RCC307): dapL, LL-diaminopimelate aminotransferase (A5GW23; by sequence model)
- Synechococcus sp. (strain WH7803): dapL, LL-diaminopimelate aminotransferase (A5GIN1; by sequence model)
- Syntrophobacter fumaroxidans (strain DSM 10017 / MPOB): dapL, LL-diaminopimelate aminotransferase (A0LEA5; by sequence model)
- Syntrophotalea carbinolica (strain DSM 2380 / NBRC 103641 / GraBd1) (Pelobacter carbinolicus): dapL, LL-diaminopimelate aminotransferase (Q3A1U5; by sequence model)
- Thermosynechococcus vestitus (strain NIES-2133 / IAM M-273 / BP-1): dapL, LL-diaminopimelate aminotransferase (Q8DH57; by sequence model)
- Trichlorobacter lovleyi (strain ATCC BAA-1151 / DSM 17278 / SZ) (Geobacter lovleyi): dapL, LL-diaminopimelate aminotransferase (B3E933; by sequence model)
- Trichodesmium erythraeum (strain IMS101): dapL, LL-diaminopimelate aminotransferase (Q10ZC3; by sequence model)
- Trichormus variabilis (strain ATCC 29413 / PCC 7937) (Anabaena variabilis): dapL1, LL-diaminopimelate aminotransferase 1 (Q3MAL4; by sequence model); dapL2, LL-diaminopimelate aminotransferase 2 (Q3MDN5; by sequence model)

Literature: PMID:16361515, PMID:20418392, PMID:18310350, PMID:17093042, PMID:17583737
